cAMP-PKA signaling pathway in brown adipocyte thermogenesis
Thermogenesis and Energy Metabolism in Brown Adipose Tissue in Animals Experiencing Cold Stress. Xuekai Zhang, et al. Int J Mol Sci. 2025 Apr;26(7). PMC11989373, F1

cAMP-PKA signaling pathway in brown adipocyte thermogenesis. Cold stimuli are transmitted to the hypothalamus through the skin, indirectly releasing norepinephrine (NE) to activate the cAMP-protein kinase A (PKA) signaling pathway via the β3-adrenergic receptor (β3-AR). PKA phosphorylation activates factors upstream of the activation of the peroxisome-proliferator-activated receptor gamma coactivator-1α (PGC-1α) in the nucleus and induces the expression of PGC-1α. This activates intranuclear uncoupling protein (UCP1) and acts on mitochondria for thermogenesis. The PKA-dependent activation of p38 mitogen-activated protein kinase (MAPK) activates intranuclear PGC-1α, which induces the expression of UCP1 and promotes thermogenesis in BA. PKA promotes lipolysis within lipid droplets, increases the release of free fatty acids (FFAs), and utilizes UCP1 in mitochondria to regulate BA thermogenesis. Adenylate cyclase (AC), cAMP response-origin binding protein (CREB), peroxisome-proliferator-activated receptor γ (PPARγ), lysine-specific demethylase1 (LSD1), positive regulatory domain-containing protein (PRDM16), MAP kinase kinase (MKK3), zinc finger protein (Zfp516), transcription factor 2 (ATF2), hormone-sensitive lipase (HSL), adipose triglyceride lipase (ATGL), and unesterified fatty acids (FA)

Automatic matches of the figure's words to Homo sapiens gene names (unchecked): ADRB2, NR1H4, BFAR, GNAS, GNAL, CREB1, CREB3, CREB5, CREB3L1, CREB3L2, CREB3L3, CREB3L4, CREM, ATF1, ATF2, ADCY1, ADCY2, ADCY3, ADCY4, ADCY5, ADCY6, ADCY7, ADCY8, ADCY9, ADCY10, PRKAR1A, PRKAR1B, PRKAR2A, PRKAR2B, PRKACA, PRKACB, PRKACG, UCP1, MAP3K5, MAP2K3, PLIN1, LIPE, GDNF, PPARGC1A, KDM1A, CAMP
